A KEGG ortholog group

Reactions catalysed:
* 3',5'-Cyclic AMP + H2O <=> AMP (R00191)
* 3',5'-Cyclic GMP + H2O <=> GMP (R01234)

Pathways:
* Purine metabolism (map00230)
* Metabolic pathways (map01100)
* Calcium signaling pathway (map04020)
* Olfactory transduction (map04740)
* Taste transduction (map04742)
* Renin secretion (map04924)
* Morphine addiction (map05032)

Diseases:
* Deafness, autosomal dominant (H00604)

Functional classification:
* Enzymes > 3. Hydrolases > 3.1  Acting on ester bonds > 3.1.4  Phosphoric-diester hydrolases > 3.1.4.17  3',5'-cyclic-nucleotide phosphodiesterase

The ortholog described above: calcium/calmodulin-dependent 3',5'-cyclic nucleotide phosphodiesterase
KEGG ortholog K13755
Symbol: PDE1
EC: 3.1.4.17

Genes in model organisms:
* Homo sapiens (human): PDE1A, PDE1C, PDE1B
* Mus musculus (house mouse): Pde1a, Pde1b, Pde1c
* Drosophila melanogaster (fruit fly): Pde1c
* Caenorhabditis elegans (nematode): pde-1
* Rattus norvegicus (rat): Pde1b, Pde1a, Pde1c
* Danio rerio (zebrafish): pde1cb, pde1ca, pde1a

Cross-references:
* GO: 0004117

References:
* Omori K and Kotera J. Overview of PDEs and their regulation. Circ Res 100:309-27 (2007) doi:10.1161/01.RES.0000256354.95791.f1
* Loughney K et al. Isolation and characterization of cDNAs corresponding to two human calcium, calmodulin-regulated, 3',5'-cyclic nucleotide phosphodiesterases. J Biol Chem 271:796-806 (1996) PMID:8557689
